# Integrator complex
Type: complex
Organism: Homo sapiens
Identifier: SIGNOR-C265
Members: INTS11, INTS3, INTS5, INTS8, INTS1, INTS12, INTS4, INTS14, INTS2, INTS9, INTS7, INTS13, INTS10, INTS6

Curated causal relations that act on it:
- POLR2A (DNA-directed RNA polymerase II subunit RPB1) up-regulates the activity of Integrator complex (complex) by relocalization.
  Evidence (PMID 20457598; in vitro): The pol II CTD specifically mediates recruitment of Integrator to the promoter of snRNA genes to activate transcription and direct 3' end processing of the transcripts.
- INTS1 (Integrator complex subunit 1) is a component of Integrator complex (complex).
  Evidence (PMID 26220997; Drosophila melanogaster): Integrator is a metazoan-specific multisubunit, multifunctional protein complex composed of 14 subunits named Int1–Int14 (Integrator subunits)
- INTS10 (Integrator complex subunit 10) is a component of Integrator complex (complex).
  Evidence (PMID 26220997; Drosophila melanogaster): Integrator is a metazoan-specific multisubunit, multifunctional protein complex composed of 14 subunits named Int1–Int14 (Integrator subunits)
- INTS11 (Integrator complex subunit 11) is a component of Integrator complex (complex).
  Evidence (PMID 26220997; Drosophila melanogaster): Integrator is a metazoan-specific multisubunit, multifunctional protein complex composed of 14 subunits named Int1–Int14 (Integrator subunits)
- INTS12 (Integrator complex subunit 12) is a component of Integrator complex (complex).
  Evidence (PMID 26220997; Drosophila melanogaster): Integrator is a metazoan-specific multisubunit, multifunctional protein complex composed of 14 subunits named Int1–Int14 (Integrator subunits)
- INTS13 (Integrator complex subunit 13) is a component of Integrator complex (complex).
  Evidence (PMID 26220997; Drosophila melanogaster): Integrator is a metazoan-specific multisubunit, multifunctional protein complex composed of 14 subunits named Int1–Int14 (Integrator subunits)
- INTS14 (Integrator complex subunit 14) is a component of Integrator complex (complex).
  Evidence (PMID 26220997; Drosophila melanogaster): Integrator is a metazoan-specific multisubunit, multifunctional protein complex composed of 14 subunits named Int1–Int14 (Integrator subunits)
- INTS2 (Integrator complex subunit 2) is a component of Integrator complex (complex).
  Evidence (PMID 26220997; Drosophila melanogaster): Integrator is a metazoan-specific multisubunit, multifunctional protein complex composed of 14 subunits named Int1–Int14 (Integrator subunits)
- INTS3 (Integrator complex subunit 3) is a component of Integrator complex (complex).
  Evidence (PMID 26220997; Drosophila melanogaster): Integrator is a metazoan-specific multisubunit, multifunctional protein complex composed of 14 subunits named Int1–Int14 (Integrator subunits)
- INTS4 (Integrator complex subunit 4) is a component of Integrator complex (complex).
  Evidence (PMID 26220997; Drosophila melanogaster): Integrator is a metazoan-specific multisubunit, multifunctional protein complex composed of 14 subunits named Int1–Int14 (Integrator subunits)
- INTS5 (Integrator complex subunit 5) is a component of Integrator complex (complex).
  Evidence (PMID 26220997; Drosophila melanogaster): Integrator is a metazoan-specific multisubunit, multifunctional protein complex composed of 14 subunits named Int1–Int14 (Integrator subunits)
- INTS6 (Integrator complex subunit 6) is a component of Integrator complex (complex).
  Evidence (PMID 26220997; Drosophila melanogaster): Integrator is a metazoan-specific multisubunit, multifunctional protein complex composed of 14 subunits named Int1–Int14 (Integrator subunits)
- INTS7 (Integrator complex subunit 7) is a component of Integrator complex (complex).
  Evidence (PMID 26220997; Drosophila melanogaster): Integrator is a metazoan-specific multisubunit, multifunctional protein complex composed of 14 subunits named Int1–Int14 (Integrator subunits)
- INTS8 (Integrator complex subunit 8) is a component of Integrator complex (complex).
  Evidence (PMID 26220997; Drosophila melanogaster): Integrator is a metazoan-specific multisubunit, multifunctional protein complex composed of 14 subunits named Int1–Int14 (Integrator subunits)
- INTS9 (Integrator complex subunit 9) is a component of Integrator complex (complex).
  Evidence (PMID 26220997; Drosophila melanogaster): Integrator is a metazoan-specific multisubunit, multifunctional protein complex composed of 14 subunits named Int1–Int14 (Integrator subunits)